# Cytochrome c oxidase subunit 4 isoform 2, mitochondrial (gene COX4I2, UniProt Q96KJ9, HMDBP07045, locus 20q11.21); also called COX IV-2, Cytochrome c oxidase subunit IV isoform 2

Organism: Homo sapiens
Type: enzyme
Location: Mitochondrion inner membrane
General function: Involved in cytochrome-c oxidase activity
Specific function: This protein is one of the nuclear-coded polypeptide chains of cytochrome c oxidase, the terminal oxidase in mitochondrial electron transport
Domains: COX4 (PF02936)

## Associated metabolites
Oxygen; Water

## Gene Ontology
Function: heme-copper terminal oxidase activity; catalytic activity; cytochrome-c oxidase activity; oxidoreductase activity

## References
PMID 15489334, PMID 11780052, PMID 11311561, PMID 19268275